Type: protein
Organism: Homo sapiens

Curated causal relations that act on it:
- IL1RAP (Interleukin-1 receptor accessory protein) down-regulates the activity of [this protein] by binding.
  Evidence (PMID 10854325; Homo sapiens, HEK-293 cell): Binding of IL-1 to its receptor results in rapid assembly of a membrane-proximal signalling complex that consists of two different receptor chains (IL-1Rs), IL-1RI and IL-1RAcP, the adaptor protein MyD88, the serine/threonine kinase IRAK and a new protein, which we have named [this protein]. Here we show that, before IL-1β treatment, [this protein] is present in a complex with IRAK, and that recruitment of [this protein]–IRAK complexes to the activated receptor complex occurs through association of [this protein] with IL-1RAcP. Co-recruited MyD88 then triggers IRAK autophosphorylation, which in turn leads to rapid dissociation of IRAK from [this protein] (and IL-1Rs)

Regulated entity: TOLLIP
Identifier: Q9H0E2
Protein name: Toll-interacting protein